EC 1.5.1.37, FAD reductase (NADH) (SABIO-RK enzyme)
Other names: FADH2:NAD+ oxidoreductase; NADH-FAD reductase; NADH-dependent FAD reductase; NADH:FAD oxidoreductase; NADH:flavin adenine dinucleotide oxidoreductase
Class: Oxidoreductases > Acting on the CH-NH group of donors > With NAD(+) or NADP(+) as acceptor

Reactions measured:
- NADH + H+ + FAD <-> NAD+ + FADH2
- FAD + NADH:FAD oxidoreductase <-> Enzyme-FAD complex